Organism: Bos taurus
Type: enzyme
EC: 1.17.1.4, 1.17.3.2
General function: Nucleotide transport and metabolism
Specific function: Key enzyme in purine degradation. Catalyzes the oxidation of hypoxanthine to xanthine. Catalyzes the oxidation of xanthine to uric acid. Contributes to the generation of reactive oxygen species.

Associated metabolites
Hypoxanthine; Uric acid; Xanthine; FAD; Molybdenum; NADH; Molybdopterin

Protein: Xanthine dehydrogenase/oxidase (gene XDH, UniProt P80457, BMDBP00603)